RHEA:15593: amicoumacin phosphatase

Enzyme classification: EC 3.1.3.107, amicoumacin phosphatase
Equation: amicoumacin A 2-phosphate + H2O = amicoumacin A + phosphate
Participants:
- amicoumacin A 2-phosphate [amicoumacin A 2-phosphate(1−)]: CHEBI:144859; formula C20H29N3O10P, charge -1; SMILES CC(C)C[C@H](NC(=O)[C@@H](OP(=O)([O-])[O-])[C@@H](O)[C@@H]([NH3+])CC(N)=O)[C@@H]1Cc2cccc(O)c2C(=O)O1
- H2O [water]: CHEBI:15377; formula H2O, charge 0; SMILES O
- amicoumacin A [amicoumacin A(1+)]: CHEBI:144858; formula C20H30N3O7, charge 1; SMILES CC(C)C[C@H](NC(=O)[C@@H](O)[C@@H](O)[C@@H]([NH3+])CC(N)=O)[C@@H]1Cc2cccc(O)c2C(=O)O1
- phosphate [hydrogenphosphate]: CHEBI:43474; formula HO4P, charge -2; SMILES O=P([O-])([O-])O
Reaction SMILES (left to right): [H][C@@]1([C@H](CC(C)C)NC(=O)[C@@H](OP(=O)([O-])[O-])[C@@H](O)[C@@H]([NH3+])CC(N)=O)CC2=C(C(=O)O1)C(O)=CC=C2.[H]O[H]>>[H][C@@]1([C@H](CC(C)C)NC(=O)[C@@H](O)[C@@H](O)[C@@H]([NH3+])CC(N)=O)CC2=C(C(=O)O1)C(O)=CC=C2.O=P([O-])([O-])O
Status: approved, chemically balanced.
Cross-references: MetaCyc RXN-20946; KEGG R12531

Literature: PMID:30181282
